Compound: 4-Sulfobenzaldehyde
KEGG compound C06679
Also called: 4-Formylbenzenesulfonate

Properties
Formula: C7H6O4S
Exact mass: 185.9987
Mol weight: 186.19

Reactions
4-Sulfobenzyl alcohol + NAD+ <=> 4-Sulfobenzaldehyde + NADH + H+ (R05271, EC 1.1.1.257)
4-Sulfobenzaldehyde + NAD+ + H2O <=> 4-Sulfobenzoate + NADH + H+ (R05272, EC 1.2.1.62)

Pathways
Toluene degradation (map00623)
Microbial metabolism in diverse environments (map01120)
Degradation of aromatic compounds (map01220)

Cross-references
PubChem: 8904
ChEBI: 18256
J-GLOBAL: J28.740G
